# zanzalintinib
Type: synthetic organic

Targets:
- AXL receptor tyrosine kinase [AXL] (inhibitor, inhibition; pIC50 8.0; human)
- MER proto-oncogene, tyrosine kinase [MERTK] (inhibitor, inhibition; pIC50 8.0; human)
- MET proto-oncogene, receptor tyrosine kinase [MET] (inhibitor, inhibition; pIC50 8.0; human)